Mecetronium ethylsulfate (USAN/INN)
KEGG drug D04871
Also called: Mecetronium ethyl sulfate

Properties
* Formula: C20H44N. C2H5O4S
* Exact mass: 423.3382
* Mol weight: 423.70

Efficacy
* Antiseptic

Cross-references
* CAS: 3006-10-8
* PubChem: 47206642
* LigandBox: D04871
* NIKKAJI: J220.112G
